# T-box(Met) regulon

Organism: Clostridium kluyveri DSM 555
Source: RegPrecise 3
Regulator type: RNA regulatory element
Size: 1 genes in 1 operons
Method: comparative genomics reconstruction; positions are relative to the first gene's start codon

Regulated operons:
Operon metS
  Element: GTTAAATACTATGAA... at -316 (score 91.1)
  metS (CKL_3766): Methionyl-tRNA synthetase (EC 6.1.1.10)

Biological process: Amino acid metabolism
Effector: Met-tRNA
Regulator family: RF00230
Regulog: T-box(Met) - Clostridiaceae
